# protein OSCP1
KEGG ortholog K28395
Symbol: OSCP1, NOR1

Genes in model organisms
- Homo sapiens (human): OSCP1
- Drosophila melanogaster (fruit fly): OSCP1
- Rattus norvegicus (rat): Oscp1
